Reaction: 1,2-Diacyl-sn-glycerol(16:1(9Z)/20:5(5Z,8Z,11Z,14Z,17Z)) + Phosphatidylcholine(22:6(4Z,7Z,10Z,13Z,16Z,19Z)/18:2(9Z,12Z)) = 1-22:6(4Z,7Z,10Z,13Z,16Z,19Z)-2-lysophosphatidylcholine + Triacylglycerol (16:1(9Z)/20:5(5Z,8Z,11Z,14Z,17Z)/18:2(9Z,12Z))
Not balanced or not checked.

The same reaction in each source database:
- BiGG: 1-22:6(4Z,7Z,10Z,13Z,16Z,19Z)-2-lysophosphatidylcholine + Triacylglycerol (16:1(9Z)/20:5(5Z,8Z,11Z,14Z,17Z)/18:2(9Z,12Z)) = 1,2-Diacyl-sn-glycerol(16:1(9Z)/20:5(5Z,8Z,11Z,14Z,17Z)) + Phosphatidylcholine(22:6(4Z,7Z,10Z,13Z,16Z,19Z)/18:2(9Z,12Z))

Names: Phospholipid: diacylglycerol acyltransferase (16:1(9Z)/20:5(5Z,8Z,11Z,14Z,17Z)/18:2(9Z,12Z))

Source identifiers: BiGG PLDAGAT_HDE_EPA_LNA_PC_8_c
MetaNetX MNXR161315
